MNXR142993: Glycogen, structure 2 (glycogenin-1,6-{7[1,4-Glc], 4[1,4-Glc]}) exchange

Reaction: Glycogen, structure 2 (glycogenin-1,6-{7[1,4-Glc], 4[1,4-Glc]}) (MNXM8681) [side 1] = Glycogen, structure 2 (glycogenin-1,6-{7[1,4-Glc], 4[1,4-Glc]}) (MNXM8681) [side 2]
Mass and charge balanced. Transport between compartments.
Compounds:
- Glycogen, structure 2 (glycogenin-1,6-{7[1,4-Glc], 4[1,4-Glc]}) (MNXM8681; biggM:glygn2)

The same reaction in each source database:
- BiGG EX_glygn2_e (Glycogen, structure 2 (glycogenin-1,6-{7[1,4-Glc], 4[1,4-Glc]}) exchange): Glycogen, structure 2 (glycogenin-1,6-{7[1,4-Glc], 4[1,4-Glc]}) [model boundary] = Glycogen, structure 2 (glycogenin-1,6-{7[1,4-Glc], 4[1,4-Glc]}) [extracellular]
- BiGG SK_glygn2_c (Sink glygn2): Glycogen, structure 2 (glycogenin-1,6-{7[1,4-Glc], 4[1,4-Glc]}) [model boundary] = Glycogen, structure 2 (glycogenin-1,6-{7[1,4-Glc], 4[1,4-Glc]}) [cytosol]
